Identification of HIF-1A/VEGFA signaling pathway and transcription factors in Kashin-Beck disease by integrated bioinformatics analysis
Identification of HIF-1α/VEGFA signaling pathway and transcription factors in Kashin-Beck disease by integrated bioinformatics analysis. Bin Xiao, et al. Exp Ther Med. 2021 Oct;22(4):1115. PMC8383754, F3

PPI network construction and module analysis. The densest connected regions (42 nodes and 716 edges) in the PPI network were identified with the MCODE plug-in Cytoscape. The green nodes represent the top 10 genes based on MCODE score. MCODE, Molecular Complex Detection; PPI, protein-protein interaction.

Text mining of the figure suggests these Homo sapiens genes: JUN, MMP2, MMP9, MTOR, IL1B, NOS2, IFNG, HSPB1, SPP1, TP53, ACTB, APOE, APP, FOXO3, AR, CYCS, CREB1, CD44, CASP3, CCND1, CAT, CASP9
